Transactivation of EGFR by LPS Induces COX-2 Expression in Enterocytes
Transactivation of EGFR by LPS Induces COX-2 Expression in Enterocytes. Steven J. McElroy, et al. PLoS One. 2012;7(5):e38373. PMC3364993, F5

LPS can induce COX-2 production either directly through TLR-4 signaling or via EGFR transactivation. EGFR transactivation requires p38 and MMP activity. Following EGFR transactivation, COX-2 production can be stimulated either through ERK- or Src-mediated pathways. Although our data suggest that LPS and EGF can induce COX-2 expression through separate pathways, we cannot exclude that the pathway merges downstream prior to transcription.

Text mining of the figure suggests these Homo sapiens genes: EGF, EGFR, SRC
